EC 2.7.1.27: erythritol kinase (D-erythritol 4-phosphate-forming)

Reaction catalysed:
- erythritol + ATP = D-erythritol 4-phosphate + ADP + H(+)
Comments:
- The enzyme has been characterized from the bacterium Propionibacterium acidipropionici (previously known as Propionibacterium pentosaceum). cf. EC 2.7.1.215.
Class: Transferases (EC 2.-.-.-) > Transferring phosphorus-containing groups (EC 2.7.-.-) > Phosphotransferases with an alcohol group as acceptor (EC 2.7.1.-)
Rhea reactions: erythritol + ATP = D-erythritol 4-phosphate + ADP + H(+) (RHEA:20708)
